NCOA2 (nuclear receptor coactivator 2)
Signalling relations curated in SPIKE. Organism: Homo sapiens.

Upstream: MYC inhibits (-) NCOA2 by transcription regulation. MYC putative target genes [Zeller 2006, PMID 17093053]
Upstream: MIR137 inhibits (-) NCOA2. Western blot [Kozaki 2008, PMID 18381414]
Upstream: ATM regulates (effect not stated) NCOA2 by phosphorylation. Homolog of Mice gene Ncoa2 ID 17978 [Matsuoka 2007, PMID 17525332]
Upstream: PRKDC regulates (effect not stated) NCOA2 by phosphorylation [Olsen 2010, PMID 20068231]
Upstream: ATR regulates (effect not stated) NCOA2 by phosphorylation. Stokes et al (Comb Lab) [Stokes 2007, PMID 18077418]
Downstream: NCOA2 activates (+) H3 by acetylation, acting on H3C7 [Allis 2007, PMID 18022353]
Downstream: NCOA2 activates (+) H4 by acetylation, acting on H4C15 [Allis 2007, PMID 18022353]
Interacts with: AR (IP) [PMID 10601285, 12588987, 15563469, 16713569]; CREBBP (Y2H) [PMID 17145710]; PRMT1 (IP) [PMID 16713569]; RORA (IP) [PMID 16713569]; PPARG [PMID 9238002, 10944516]; RARA (IP) [PMID 12612084, 16713569]; PPFIA1 (IP) [PMID 16713569]; ARNT [PMID 12024042]; CTNNB1 (IP) [PMID 12588987]; HNF4A [PMID 9812974]